Text mining of the figure suggests these Homo sapiens genes: ATM, CAT, MCC
Text mining of the figure suggests these Mus musculus genes: Atm, Cat, am, Mcc

Caption: The role of BRCA1 in the DNA damage response was activated in intestinal-type GC. (a) Gene expression and pathway activity predictions in diffuse-type GC are shown. (b) Gene expression and pathway activity predictions in intestinal-type GC are shown. The genes whose expression was altered in diffuse- and intestinal-type GC are shown in pink (upregulated) or green (downregulated). Predicted activation and inhibition are shown in orange and blue, respectively.
Paper: Cell Cycle Regulation and DNA Damage Response Networks in Diffuse- and Intestinal-Type Gastric Cancer. Shihori Tanabe, et al. Cancers (Basel). 2021 Nov;13(22):5786. PMC8616335, F5
Pathway figure: Cell Cycle Regulation and DNA Damage Response Networks in Diffuse- and Intestinal-Type Gastric Cancer
